EC 2.6.1.44: alanine-glyoxylate transaminase (BRENDA) (part 1 of 5)
Reaction: L-alanine + glyoxylate = pyruvate + glycine
Class: Transferases > Transferring nitrogenous groups > Transaminases
Synonyms: 3-hydroxykynurenine transaminase, 3-hydroxykynurenine transaminase/alanine glyoxylate transaminase, AGT, AGT-Ma, AGT-Mi, AGT1, AGX, AGXT, AGXT2, alanine glyoxylate aminotransferase, alanine-glyoxalate aminotransferase, alanine-glyoxalate transaminase 1, alanine-glyoxylate aminotransferase, alanine-glyoxylate aminotransferase 2, alanine-glyoxylate aminotransferase isoenzyme 2, alanine-glyoxylate aminotransferase-2, alanine-glyoxylic aminotransferase, alanine:2-oxoglutarate aminotransferase, alanine:glyoxylate aminotransferase, alanine:glyoxylate aminotransferase 1, alanine:glyoxylate aminotransferase type 1, aminotransferase 3, AT3, cytosolic alanine aminotransferase, EC 2.6.1.51, GGT, glyoxylate aminotransferase AGT1, L-alanine-glycine transaminase, L-alanine-glyoxylate aminotransferase, serine pyruvate aminotransferase, serine:pyruvate/alanine:glyoxylate aminotransferase, SPT/AGT
BRENDA pathways: glycine metabolism; histidine metabolism; phenylalanine metabolism; serine metabolism; tryptophan metabolism; tyrosine metabolism
KEGG pathways: Alanine, aspartate and glutamate metabolism; Biosynthesis of secondary metabolites; Glycine, serine and threonine metabolism; Glyoxylate and dicarboxylate metabolism; Methane metabolism; Microbial metabolism in diverse environments; Phenylalanine metabolism; Phenylalanine, tyrosine and tryptophan biosynthesis; Tropane, piperidine and pyridine alkaloid biosynthesis; Tyrosine metabolism
MetaCyc pathways: L-histidine degradation V; L-homophenylalanine biosynthesis; L-phenylalanine degradation III; L-serine biosynthesis II; L-tyrosine degradation III; formaldehyde assimilation I (serine pathway); glycine biosynthesis III; indole-3-acetate biosynthesis I; indolmycin biosynthesis; photorespiration I; photorespiration II; photorespiration III

Protein in Homo sapiens: human [Danpure 1994, Horvath 1995, Leiper 1996, Rumsby 1997, Holbrook 2000, Lumb 2000, Zhang 2001, Danpure 2003, Santana 2003, Zhang 2003]; AGXT (P21549) (patients with primary hyperoxaluria type 1) [Coulter-Mackie 2005a]; overexpression in Escherichia coli [Coulter-Mackie 2005b]; studied in [Koul 2005, Huber 2005, Coulter-Mackie 2006, Salido 2006, Ikeda 2008, Coulter-Mackie 2008, Cellini 2008, Rodionov 2010, Cellini 2010a, Cellini 2011, Cellini 2010b, Montioli 2012, Fargue 2013, Ichiyama 2011, Oppici 2013a, Fargue 2016]; AGXT (A2V838) [Cellini 2007, Kawai 2012]; AGXT (P21549) [Bertoldi 2008, Djordjevic 2010, Cellini 2009, Oppici 2013b, Dindo 2019, Dindo 2016, Dindo 2018, Sun 2019, Dindo 2020]; patients with primary hyperoxaluria type I [Hopper 2008]; AGXT2 (Q9BYV1) [Jarzebska 2019, Han 2019]
Reaction and mechanism in Homo sapiens: L-alanine + glyoxylate = pyruvate + glycine (pyridoxamine 5'-phosphate remains bound to the enzyme during the catalytic cycle. The enzyme-pyridoxamine 5'-phosphate complex displays a reactivity towards oxo acids higher than that of the apo-enzyme in presence of pyridoxamine) [Cellini 2007]
Natural substrates and products in Homo sapiens: L-alanine + glyoxylate => pyruvate + glycine (key role in the transamination/detoxification of glyoxylate) [Danpure 1994, Santana 2003]; L-alanine + glyoxylate => pyruvate + glycine [Rumsby 1997, Zhang 2001, Danpure 2003]; L-alanine + glyoxylate -> pyruvate + glycine (the enzyme is highly specific for catalysing glyoxylate to glycine processing, thereby playing a key role in glyoxylate detoxification) [Cellini 2007]; enzyme is highly specific for catalyzing glyoxylate to glycine processing, playing a key role in glyoxylate detoxification [Cellini 2007]; L-alanine + glyoxylate -> pyruvate + glycine [Djordjevic 2010, Jarzebska 2019, Dindo 2019, Dindo 2016, Dindo 2018, Sun 2019, Dindo 2020]; L-alanine + glyoxylate <=> pyruvate + glycine [Han 2019]
Substrates and products in Homo sapiens: L-alanine + glyoxylate => pyruvate + glycine [Danpure 1994, Santana 2003]; L-alanine + glyoxylate -> pyruvate + glycine [Huber 2005, Coulter-Mackie 2006, Hopper 2008, Cellini 2009, Rodionov 2010, Cellini 2010a, Kawai 2012, Montioli 2012, Oppici 2013b]; glycine + pyruvate -> L-alanine + glyoxylate [Cellini 2007]; L-alanine + glyoxylate -> pyruvate + glycine (the enzyme is highly specific for catalysing glyoxylate to glycine processing) [Cellini 2007]; L-alanine + glyoxylate <=> glycine + pyruvate (transamination half-reaction kinetic parameters) [Cellini 2007]; L-arginine + pyruvate -> 5-guanidino-2-oxopentanoate + L-alanine [Cellini 2007]; L-asparagine + glyoxylate -> 4-amino-2,4-dioxobutanoate + glycine [Cellini 2007]; L-glutamate + glyoxylate -> 2-oxoglutarate + glycine [Cellini 2007]; L-phenylalanine + glyoxylate -> phenylpyruvate + glycine [Cellini 2007]; L-serine + glyoxylate -> 3-hydroxy-2-oxopropanoate + glycine [Cellini 2007]; L-cysteine + pyruvate -> 3-mercapto-2-oxopropanoate + L-alanine (product: enzyme catalyzes both beta-elimination and half-transamination of L-cysteine together with pyruvate transamination via a ketimine common intermediate. L-cysteine partitions between the two reactions with a ratio of 2.5) [Bertoldi 2008]; alanine:glyoxylate aminotransferase is able to catalyze the alpha,beta-elimination of beta-chloro-L-alanine with a catalytic efficiency similar to that of the physiological transaminase reaction with L-alanine. The enzyme catalyzes both the alpha,beta-elimination and half-transamination of the natural amino acid L-cysteine together with pyruvate half-transamination [Bertoldi 2008]; enzyme is able to catalyze the alpha,beta-elimination of beta-chloro-L-alanine with a kcat value of 0.74 per s and a Km value of 0.51 mM [Bertoldi 2008]; mitochondrially localized human AGXT2 is able to effectively metabolize asymmetric dimethylarginine in vivo [Rodionov 2010]; L-alanine + glyoxylate <=> pyruvate + glycine [Cellini 2011]; the enzyme is also active as serine-pyruvate aminotransferase, EC 2.6.1.51 [Sun 2019]
Cofactors in Homo sapiens: pyridoxal 5'-phosphate [Zhang 2001, Danpure 2003, Coulter-Mackie 2005b, Coulter-Mackie 2006, Djordjevic 2010, Cellini 2009, Rodionov 2010, Cellini 2010a, Cellini 2010b, Montioli 2012, Oppici 2013b, Han 2019]; pyridoxal 5'-phosphate (like the wild-type, the G82E variant is able to bind 2 mol pyridoxal 5'-phosphate/dimer, it exhibits a significant reduced affinity for pyridoxal 5'-phosphate and even more for pyridoxamine 5'-phosphate compared with wild-type, and an altered conformational state of the bound pyridoxal 5'-phosphate) [Cellini 2007]; pyridoxal 5'-phosphate (presence significantly stabilizes enzyme) [Hopper 2008]; pyridoxal 5'-phosphate (for some mutants, sensitivity to trypsin can be ameliorated by addition of pyridoxal 5'-phosphate or aminooxyacetic acid) [Coulter-Mackie 2008]; pyridoxal 5'-phosphate (dependent on) [Cellini 2008]; pyridoxal 5'-phosphate (2 mol per dimer) [Cellini 2011]; pyridoxal 5'-phosphate (PLP) [Dindo 2019, Dindo 2020]; pyridoxal 5'-phosphate (binding analysis with monomeric and dimeric enzyme, overview) [Dindo 2016]; pyridoxal 5'-phosphate (cofactor binding and kinetics of wild-type and mutant enzymes, overview. Stabilizing effect of PLP binding is mediated by the loop Gly252-Val266, which faces the active site and could be maintained by the coenzyme in the correct conformation. Pyridoxal 5'-phosphate (PLP) exerts a chaperone role by promoting dimerization) [Dindo 2018]
Activators (+) in Homo sapiens: aminooxyacetic acid (presence significantly stabilizes enzyme) [Hopper 2008]; aminooxyacetic acid (for some enzyme mutants, sensitivity to trypsin can be ameliorated by addition of pyridoxal 5'-phosphate or aminooxyacetic acid) [Coulter-Mackie 2008]
Inhibitors (-) in Homo sapiens: amino-oxyacetic acid [Horvath 1995, Santana 2003]; amino-oxyacetic acid (competitive inhibitor) [Zhang 2003]; D-alanine (competitive inhibitor with L-alanine as varied substrate and glyoxylate as fixed substrate. Uncompetitive inhibitor with glyoxylate as varied substrate and L-alanine as fixed substrate; competitive with L-alanine, uncompetitive with glyoxylate) [Cellini 2007]; pyruvate (mixed type inhibition with L-alanine, competitive with glyoxylate; mixed type inhibitor with L-alanine as varied substrate and glyoxylate as fixed substrate. Competitive inhibitor with glyoxylate as varied substrate and L-alanine as fixed substrate) [Cellini 2007]; aminooxyacetic acid [Djordjevic 2010]; D-cycloserine (DCS, commercialized as Seromycin, a reversible inhibitor of AGT. DCS displays a time-dependent binding mainly generating an oxime intermediate, inhibition mechanism, overview) [Dindo 2019]; L-Cycloserine (LCS, a reversible inhibitor of AGT. LCS undergoes half-transamination generating a ketimine intermediate and behaves as a classical competitive inhibitor, inhibition mechanism, overview) [Dindo 2019]; the cycloserine enantiomers are reversible inhibitors of human alanine:glyoxylate aminotransferase. DCS, but not LCS, is able to promote the correct folding of the G41R variant, as revealed by its increased specific activity and expression as a soluble protein. This effect also translates into an increased glyoxylate detoxification ability of cells expressing the variant upon treatment with DCS. DCS might play a role as pharmacological chaperone. Inhibitor docking study and mass spectrometric analysis, identification of the wild-type and mutant AGT-cycloserine reaction products. Inhibitor effects on recombinant wild-type AGT and the G41R variant in CHO-GO cells, that overexpress glycolate oxidase, overview. Cell survival of CHO-GO-AGT-wild-type cells is much higher than that of CHO-GO-AGT-G41R mutant cells [Dindo 2019]
Ki in Homo sapiens: 2.3 mM for pyruvate (glyoxylate as varied substrate and L-alanine as fixed substrate) [Cellini 2007]; 14.3 mM for D-alanine (with L-alanine as varied substrate and glyoxylate as fixed substrate, Kis) [Cellini 2007]; 15.8 mM for pyruvate (with L-alanine as varied substrate and glyoxylate as fixed substrate, Kis) [Cellini 2007]; 22.8 mM for pyruvate (with L-alanine as varied substrate and glyoxylate as fixed substrate, Kii) [Cellini 2007]; 28.7 mM for D-alanine (with glyoxylate as varied substrate and L-alanine as fixed substrate, Kii) [Cellini 2007]; inhibition kinetics [Dindo 2019]
KM in Homo sapiens: 2.5 mM for glyoxylate (pH 8.0, 37°C, L-alanine as amino donor) [Rumsby 1997]; 13.5 mM for L-alanine (pH 8.0, 37°C, glyoxylate as amino acceptor) [Rumsby 1997]; 0.23 mM for glyoxylate (pH 8.0, 37°C, recombinant His-AGT, L-alanine as amino donor) [Lumb 2000]; 0.39 mM for glyoxylate (pH 8.0, 37°C, recombinant AGT-His, L-alanine as amino donor) [Lumb 2000]; 9.1 mM for L-alanine (pH 8.0, 37°C, recombinant His-AGT, glyoxylate as amino acceptor) [Lumb 2000]; 9.4 mM for L-alanine (pH 8.0, 37°C, recombinant AGT-His, glyoxylate as amino acceptor) [Lumb 2000]; 0.36 mM for glyoxylate (pH 7.4, 37°C, alanine as amino donor) [Santana 2003]; 14.9 mM for L-alanine (pH 7.4, 37°C, glyoxylate as amino acceptor) [Santana 2003]; 0.15 mM for glyoxylate (mutant G82E, 25°C) [Cellini 2007]; 0.15 mM for glyoxylate (pH 7.4, 25°C, mutant enzyme G82E) [Cellini 2007]; 0.21 mM for pyruvate (pH 7.4, 25°C, wild-type enzyme) [Cellini 2007]; 0.21 mM for pyruvate (wild-type, 25°C) [Cellini 2007]; 0.23 mM for glyoxylate (pH 7.4, 25°C, wild-type enzyme) [Cellini 2007]; 0.23 mM for glyoxylate (wild-type, 25°C) [Cellini 2007]; 15 mM for L-alanine (mutant G82E, 25°C) [Cellini 2007]; 15 mM for L-alanine (pH 7.4, 25°C, mutant enzyme G82E) [Cellini 2007]; 22 mM for glycine (pH 7.4, 25°C, wild-type enzyme) [Cellini 2007]; 22 mM for glycine (wild-type, 25°C) [Cellini 2007]; 31 mM for L-alanine (pH 7.4, 25°C, wild-type enzyme) [Cellini 2007]; 31 mM for L-alanine (wild-type, 25°C) [Cellini 2007]; 1 mM for L-cysteine (pH 7.4, Km value of L-cysteine is decreased by 40fold and 200fold in comparison with those of L-alanine and L-serine) [Bertoldi 2008]; 0.22 mM for glyoxylate (minor allele wild type enzyme) [Cellini 2009]; 0.23 mM for glyoxylate (major allele wild type enzyme) [Cellini 2009]; 0.25 mM for glyoxylate (minor allele mutant enzyme F152I) [Cellini 2009]; 0.28 mM for glyoxylate (major allele wild mutant enzyme F152I) [Cellini 2009]; 0.34 mM for glyoxylate (major allele wild mutant enzyme F152A) [Cellini 2009]; 28 mM for L-alanine (minor allele wild type enzyme) [Cellini 2009]; 31 mM for L-alanine (major allele wild type enzyme) [Cellini 2009]; 37 mM for L-alanine (major allele mutant enzyme F152I) [Cellini 2009]; 41 mM for L-alanine (minor allele mutant enzyme F152I) [Cellini 2009]; 46 mM for L-alanine (major allele mutant enzyme F152A) [Cellini 2009]; 0.13 mM for glyoxylate (G41V, pH not specified in the publication, temperature not specified in the publication) [Cellini 2011]; 0.15 mM for glyoxylate (G82E, pH not specified in the publication, temperature not specified in the publication) [Cellini 2011]
KM in Homo sapiens: 0.22 mM for glyoxylate (P11L/I340M minor allele, pH not specified in the publication, temperature not specified in the publication) [Cellini 2011]; 0.23 mM for glyoxylate (major allele (P11, I340), pH not specified in the publication, temperature not specified in the publication) [Cellini 2011]; 0.25 mM for glyoxylate (P11L/I340M/F152I, pH not specified in the publication, temperature not specified in the publication) [Cellini 2011]; 0.28 mM for glyoxylate (F152I, pH not specified in the publication, temperature not specified in the publication) [Cellini 2011]; 0.32 mM for glyoxylate (P11L/I340M/G41R, pH not specified in the publication, temperature not specified in the publication) [Cellini 2011]; 0.41 mM for glyoxylate (G41R, pH not specified in the publication, temperature not specified in the publication) [Cellini 2011]; 15 mM for L-alanine (G82E, pH not specified in the publication, temperature not specified in the publication) [Cellini 2011]; 22 mM for L-alanine (G41R, pH not specified in the publication, temperature not specified in the publication) [Cellini 2011]; 28 mM for L-alanine (P11L/I340M minor allele, pH not specified in the publication, temperature not specified in the publication) [Cellini 2011]; 30 mM for L-alanine (P11L/I340M/G41R, pH not specified in the publication, temperature not specified in the publication) [Cellini 2011]; 31 mM for L-alanine (major allele (P11, I340), pH not specified in the publication, temperature not specified in the publication) [Cellini 2011]; 37 mM for L-alanine (F152I, pH not specified in the publication, temperature not specified in the publication) [Cellini 2011]; 41 mM for L-alanine (P11L/I340M/F152I, pH not specified in the publication, temperature not specified in the publication) [Cellini 2011]; 42 mM for L-alanine (G41V, pH not specified in the publication, temperature not specified in the publication) [Cellini 2011]; 0.038 mM for glyoxylate (pH 7.4, 25°C) [Oppici 2013b]; 52 mM for L-alanine (pH 7.4, 25°C) [Oppici 2013b]; steady-state Michaelis-Menten kinetics [Dindo 2019]; steady-state kinetics of wild-type and mutant enzymes [Dindo 2016]; 0.18 mM for glyoxylate (recombinant mutant R118A, pH 7.4, 25°C) [Dindo 2016]; 0.2 mM for glyoxylate (recombinant wild-type enzyme AGT-Mi, pH 7.4, 25°C) [Dindo 2016]; 0.28 mM for glyoxylate (recombinant mutant F240S, pH 7.4, 25°C) [Dindo 2016]; 0.71 mM for glyoxylate (recombinant mutant F238S, pH 7.4, 25°C) [Dindo 2016]; 46 mM for L-alanine (recombinant mutant F238S, pH 7.4, 25°C) [Dindo 2016]
KM in Homo sapiens: 51 mM for L-alanine (recombinant wild-type enzyme AGT-Mi, pH 7.4, 25°C) [Dindo 2016]; 77 mM for L-alanine (recombinant mutant R118A, pH 7.4, 25°C) [Dindo 2016]; 84 mM for L-alanine (recombinant mutant F240S, pH 7.4, 25°C) [Dindo 2016]; 0.22 mM for glyoxylate (recombinant wild-type enzyme AGT-Mi, pH 7.4, 25°C) [Dindo 2020]; 0.23 mM for glyoxylate (recombinant mutant I56N-Ma, pH 7.4, 25°C) [Dindo 2020]; 0.23 mM for glyoxylate (recombinant wild-type enzyme AGT-Ma, pH 7.4, 25°C) [Dindo 2020]; 0.6 mM for glyoxylate (recombinant mutant I56N-Mi, pH 7.4, 25°C) [Dindo 2020]; 0.88 mM for glyoxylate (recombinant mutant P11R/I56N-Ma, pH 7.4, 25°C) [Dindo 2020]; 1 mM for glyoxylate (recombinant mutant P11R-Ma, pH 7.4, 25°C) [Dindo 2020]; 28 mM for L-alanine (recombinant wild-type enzyme AGT-Mi, pH 7.4, 25°C) [Dindo 2020]; 31 mM for L-alanine (recombinant wild-type enzyme AGT-Ma, pH 7.4, 25°C) [Dindo 2020]; 37 mM for L-alanine (recombinant mutant P11R-Ma, pH 7.4, 25°C) [Dindo 2020]; 43 mM for L-alanine (recombinant mutant I56N-Mi, pH 7.4, 25°C) [Dindo 2020]; 59 mM for L-alanine (recombinant mutant I56N-Ma, pH 7.4, 25°C) [Dindo 2020]; 80 mM for L-alanine (recombinant mutant P11R/I56N-Ma, pH 7.4, 25°C) [Dindo 2020]
kcat in Homo sapiens: 0.068 s-1 for glyoxylate (mutant G82E, 25°C) [Cellini 2007]; 0.068 s-1 for glyoxylate (pH 7.4, 25°C, mutant enzyme G82E) [Cellini 2007]; 0.07 s-1 for L-alanine (mutant G82E, 25°C) [Cellini 2007]; 0.07 s-1 for L-alanine (pH 7.4, 25°C, mutant enzyme G82E) [Cellini 2007]; 0.33 s-1 for glycine (pH 7.4, 25°C, wild-type enzyme) [Cellini 2007]; 0.33 s-1 for glycine (wild-type, 25°C) [Cellini 2007]; 0.36 s-1 for pyruvate (pH 7.4, 25°C, wild-type enzyme) [Cellini 2007]; 0.36 s-1 for pyruvate (wild-type, 25°C) [Cellini 2007]; 45 s-1 for glyoxylate (pH 7.4, 25°C, wild-type enzyme) [Cellini 2007]; 45 s-1 for L-alanine (pH 7.4, 25°C, wild-type enzyme) [Cellini 2007]; 45 s-1 for glyoxylate (wild-type, 25°C) [Cellini 2007]; 45 s-1 for L-alanine (wild-type, 25°C) [Cellini 2007]; 0.22 s-1 for L-cysteine (pH 7.4) [Bertoldi 2008]; 21.2 s-1 for L-alanine (major allele mutant enzyme F152A) [Cellini 2009]; 22.6 s-1 for glyoxylate (major allele wild mutant enzyme F152A) [Cellini 2009]; 33 s-1 for L-alanine (minor allele wild type enzyme) [Cellini 2009]; 33.6 s-1 for L-alanine (minor allele mutant enzyme F152I) [Cellini 2009]; 35 s-1 for L-alanine (major allele mutant enzyme F152I) [Cellini 2009]; 37 s-1 for glyoxylate (minor allele wild type enzyme) [Cellini 2009]; 39 s-1 for glyoxylate (major allele wild mutant enzyme F152I) [Cellini 2009]; 40 s-1 for glyoxylate (minor allele mutant enzyme F152I) [Cellini 2009]; 45 s-1 for glyoxylate (major allele wild type enzyme) [Cellini 2009]; 45 s-1 for L-alanine (major allele wild type enzyme) [Cellini 2009]; 0.068 s-1 for glyoxylate (G82E, pH not specified in the publication, temperature not specified in the publication) [Cellini 2011]; 0.07 s-1 for L-alanine (G82E, pH not specified in the publication, temperature not specified in the publication) [Cellini 2011]; 10.6 s-1 for L-alanine (P11L/I340M/G41R, pH not specified in the publication, temperature not specified in the publication) [Cellini 2011]; 11.1 s-1 for glyoxylate (P11L/I340M/G41R, pH not specified in the publication, temperature not specified in the publication) [Cellini 2011]; 17.1 s-1 for L-alanine (G41V, pH not specified in the publication, temperature not specified in the publication) [Cellini 2011]; 18.3 s-1 for glyoxylate (G41V, pH not specified in the publication, temperature not specified in the publication) [Cellini 2011]; 19.8 s-1 for L-alanine (G41R, pH not specified in the publication, temperature not specified in the publication) [Cellini 2011]
kcat in Homo sapiens: 20.5 s-1 for glyoxylate (G41R, pH not specified in the publication, temperature not specified in the publication) [Cellini 2011]; 33 s-1 for L-alanine (P11L/I340M minor allele, pH not specified in the publication, temperature not specified in the publication) [Cellini 2011]; 33.6 s-1 for L-alanine (P11L/I340M/F152I, pH not specified in the publication, temperature not specified in the publication) [Cellini 2011]; 35 s-1 for L-alanine (F152I, pH not specified in the publication, temperature not specified in the publication) [Cellini 2011]; 37 s-1 for glyoxylate (P11L/I340M minor allele, pH not specified in the publication, temperature not specified in the publication) [Cellini 2011]; 39 s-1 for glyoxylate (F152I, pH not specified in the publication, temperature not specified in the publication) [Cellini 2011]; 40 s-1 for glyoxylate (P11L/I340M/F152I, pH not specified in the publication, temperature not specified in the publication) [Cellini 2011]; 45 s-1 for glyoxylate (major allele (P11, I340), pH not specified in the publication, temperature not specified in the publication) [Cellini 2011]; 45 s-1 for L-alanine (major allele (P11, I340), pH not specified in the publication, temperature not specified in the publication) [Cellini 2011]; 0.147 s-1 for L-alanine (pH 7.4, 25°C) [Oppici 2013b]; 3-6 s-1 for L-alanine (recombinant mutant F238S, pH 7.4, 25°C) [Dindo 2016]; 19 s-1 for glyoxylate (recombinant mutant R118A, pH 7.4, 25°C) [Dindo 2016]; 20 s-1 for glyoxylate (recombinant mutant F240S, pH 7.4, 25°C) [Dindo 2016]; 21 s-1 for L-alanine (recombinant mutant R118A, pH 7.4, 25°C) [Dindo 2016]; 22 s-1 for L-alanine (recombinant mutant F240S, pH 7.4, 25°C) [Dindo 2016]; 35 s-1 for glyoxylate (recombinant mutant F238S, pH 7.4, 25°C) [Dindo 2016]; 35 s-1 for L-alanine (recombinant wild-type enzyme AGT-Mi, pH 7.4, 25°C) [Dindo 2016]; 39 s-1 for glyoxylate (recombinant wild-type enzyme AGT-Mi, pH 7.4, 25°C) [Dindo 2016]; 18 s-1 for L-alanine (recombinant mutant I56N-Mi, pH 7.4, 25°C) [Dindo 2020]; 19 s-1 for L-alanine (recombinant mutant P11R/I56N-Ma, pH 7.4, 25°C) [Dindo 2020]; 22 s-1 for glyoxylate (recombinant mutant I56N-Mi, pH 7.4, 25°C) [Dindo 2020]; 22 s-1 for L-alanine (recombinant mutant P11R-Ma, pH 7.4, 25°C) [Dindo 2020]; 22 s-1 for glyoxylate (recombinant mutant P11R/I56N-Ma, pH 7.4, 25°C) [Dindo 2020]; 23 s-1 for glyoxylate (recombinant mutant P11R-Ma, pH 7.4, 25°C) [Dindo 2020]; 29 s-1 for L-alanine (recombinant mutant I56N-Ma, pH 7.4, 25°C) [Dindo 2020]
kcat in Homo sapiens: 30 s-1 for glyoxylate (recombinant mutant I56N-Ma, pH 7.4, 25°C) [Dindo 2020]; 33 s-1 for glyoxylate (recombinant wild-type enzyme AGT-Mi, pH 7.4, 25°C) [Dindo 2020]; 37 s-1 for L-alanine (recombinant wild-type enzyme AGT-Mi, pH 7.4, 25°C) [Dindo 2020]; 45 s-1 for glyoxylate (recombinant wild-type enzyme AGT-Ma, pH 7.4, 25°C) [Dindo 2020]; 45 s-1 for L-alanine (recombinant wild-type enzyme AGT-Ma, pH 7.4, 25°C) [Dindo 2020]
kcat/KM in Homo sapiens: 0.46 mM-1 s-1 for L-alanine (major allele mutant enzyme F152A) [Cellini 2009]; 0.82 mM-1 s-1 for L-alanine (minor allele mutant enzyme F152I) [Cellini 2009]; 0.95 mM-1 s-1 for L-alanine (major allele mutant enzyme F152I) [Cellini 2009]; 1.2 mM-1 s-1 for L-alanine (minor allele wild type enzyme) [Cellini 2009]; 1.4 mM-1 s-1 for L-alanine (major allele wild type enzyme) [Cellini 2009]; 66 mM-1 s-1 for glyoxylate (major allele wild mutant enzyme F152A) [Cellini 2009]; 139 mM-1 s-1 for glyoxylate (major allele wild mutant enzyme F152I) [Cellini 2009]; 160 mM-1 s-1 for glyoxylate (minor allele mutant enzyme F152I) [Cellini 2009]; 168 mM-1 s-1 for glyoxylate (minor allele wild type enzyme) [Cellini 2009]; 196 mM-1 s-1 for glyoxylate (major allele wild type enzyme) [Cellini 2009]; 0.005 mM-1 s-1 for L-alanine (G82E, pH not specified in the publication, temperature not specified in the publication) [Cellini 2011]; 0.35 mM-1 s-1 for L-alanine (P11L/I340M/G41R, pH not specified in the publication, temperature not specified in the publication) [Cellini 2011]; 0.41 mM-1 s-1 for L-alanine (G41V, pH not specified in the publication, temperature not specified in the publication) [Cellini 2011]; 0.45 mM-1 s-1 for glyoxylate (G82E, pH not specified in the publication, temperature not specified in the publication) [Cellini 2011]; 0.82 mM-1 s-1 for L-alanine (P11L/I340M/F152I, pH not specified in the publication, temperature not specified in the publication) [Cellini 2011]; 0.9 mM-1 s-1 for L-alanine (G41R, pH not specified in the publication, temperature not specified in the publication) [Cellini 2011]; 0.95 mM-1 s-1 for L-alanine (F152I, pH not specified in the publication, temperature not specified in the publication) [Cellini 2011]; 1.2 mM-1 s-1 for L-alanine (P11L/I340M minor allele, pH not specified in the publication, temperature not specified in the publication) [Cellini 2011]; 1.4 mM-1 s-1 for L-alanine (major allele (P11, I340), pH not specified in the publication, temperature not specified in the publication) [Cellini 2011]; 35 mM-1 s-1 for glyoxylate (P11L/I340M/G41R, pH not specified in the publication, temperature not specified in the publication) [Cellini 2011]; 50 mM-1 s-1 for glyoxylate (G41R, pH not specified in the publication, temperature not specified in the publication) [Cellini 2011]; 139 mM-1 s-1 for glyoxylate (F152I, pH not specified in the publication, temperature not specified in the publication) [Cellini 2011]; 143 mM-1 s-1 for glyoxylate (G41V, pH not specified in the publication, temperature not specified in the publication) [Cellini 2011]

References:
[Danpure 1994] Danpure, C.J.; Fryer, P.; Griffiths, S.; Guttridge, K.M.; Jennings, P.R.; Allsop, J.; Moser, A.B.; Naidu, S.; Moser, H.W.; et al. Cytosolic compartmentalization of hepatic alanine:glyoxylate aminotransferase in patients with aberrant peroxisomal biogenesis and its effect on oxalate metabolism (1994), J. Inherit. Metab. Dis., 17, 27-40.
[Horvath 1995] Horvath, V.A.P.; Wanders, R.J.A. Aminooxy acetic acid: a selective inhibitor of alanine:glyoxylate aminotransferase and its use in the diagnosis of primary hyperoxaluria type I (1995), Clin. Chim. Acta, 243, 105-114.
[Leiper 1996] Leiper, J.M.; Oatey, P.B.; Danpure, C.J. Inhibition of alanine:glyoxylate aminotransferase 1 dimerization is a prerequisite for its peroxisome-to-mitochondrion mistargeting in primary hyperoxaluria type 1 (1996), J. Cell. Biol., 135, 939-951.
[Rumsby 1997] Rumsby, G.; Weir, T.; Samuell, C.T. A semiautomated alanine:glyoxylate aminotransferase assay for the tissue diagnosis of primary hyperoxaluria type 1 (1997), Ann. Clin. Biochem., 34, 400-404.
[Holbrook 2000] Holbrook, J.D.; Birdsey, G.M.; Yang, Z.; Bruford, M.W.; Danpure, C.J. Molecular adaptation of alanine: glyoxylate aminotransferase targeting in primates (2000), Mol. Biol. Evol., 17, 387-400.
[Lumb 2000] Lumb, M.J.; Danpure, C.J. Functional synergism between the most common polymorphism in human alanine:glyoxylate aminotransferase and four of the most common disease-causing mutations (2000), J. Biol. Chem., 275, 36415-36422.
[Zhang 2001] Zhang, X.; Roe, S.M.; Pearl, L.H.; Danpure, C.J. Crystallization and preliminary crystallographic analysis of human alanine:glyoxylate aminotransferase and its polymorphic variants (2001), Acta Crystallogr. Sect. D, 57, 1936-1937.
[Danpure 2003] Danpure, C.J.; Lumb, M.J.; Birdsey, G.M.; Zhang, X. Alanine:glyoxylate aminotransferase peroxisome-to-mitochondrion mistargeting in human hereditary kidney stone disease (2003), Biochim. Biophys. Acta, 1647, 70-75.
[Santana 2003] Santana, A.; Salido, E.; Torres, A.; Shapiro, L.J. Primary hyperoxaluria type 1 in the Canary Islands: A conformational disease due to I244T mutation in the P11L-containing alanine:glyoxylate aminotransferase (2003), Proc. Natl. Acad. Sci. USA, 100, 7277-7282.
[Zhang 2003] Zhang, X.; Roe, S.M.; Hou, Y.; Bartlam, M.; Rao, Z.; Pearl, L.H.; Danpure, C.J. Crystal structure of alanine:glyoxylate aminotransferase and the relationship between genotype and enzymatic phenotype in primary hyperoxaluria type 1 (2003), J. Mol. Biol., 331, 643-652.
[Coulter-Mackie 2005a] Coulter-Mackie, M.B.; Lian, Q.; Applegarth, D.; Toone, J. The major allele of the alanine:glyoxylate aminotransferase gene: nine novel mutations and polymorphisms associated with primary hyperoxaluria type 1 (2005), Mol. Genet. Metab., 86, 172-178.
[Coulter-Mackie 2005b] Coulter-Mackie, M.B.; Lian, Q.; Wong, S.G. Overexpression of human alanine:glyoxylate aminotransferase in Escherichia coli: renaturation from guanidine-HCl and affinity for pyridoxal phosphate co-factor (2005), Protein Expr. Purif., 41, 18-26.
[Koul 2005] Koul, S.; Johnson, T.; Pramanik, S.; Koul, H. Cellular transfection to deliver alanine-glyoxylate aminotransferase to hepatocytes: a rational gene therapy for primary hyperoxaluria-1 (PH-1) (2005), Am. J. Nephrol., 25, 176-182.
[Huber 2005] Huber, P.A.; Birdsey, G.M.; Lumb, M.J.; Prowse, D.T.; Perkins, T.J.; Knight, D.R.; Danpure, C.J. Peroxisomal import of human alanine:glyoxylate aminotransferase requires ancillary targeting information remote from its C terminus (2005), J. Biol. Chem., 280, 27111-27120.
[Coulter-Mackie 2006] Coulter-Mackie, M.B.; Lian, Q. Consequences of missense mutations for dimerization and turnover of alanine:glyoxylate aminotransferase: study of a spectrum of mutations (2006), Mol. Genet. Metab., 89, 349-359.
[Salido 2006] Salido, E.C.; Li, X.M.; Lu, Y.; Wang, X.; Santana, A.; Roy-Chowdhury, N.; Torres, A.; Shapiro, L.J.; Roy-Chowdhury, J. Alanine-glyoxylate aminotransferase-deficient mice, a model for primary hyperoxaluria that responds to adenoviral gene transfer (2006), Proc. Natl. Acad. Sci. USA, 103, 18249-18254.
[Cellini 2007] Cellini, B.; Bertoldi, M.; Montioli, R.; Paiardini, A.; Borri Voltattorni, C. Human wild-type alanine:glyoxylate aminotransferase and its naturally occurring G82E variant: functional properties and physiological implications (2007), Biochem. J., 408, 39-50.
[Bertoldi 2008] Bertoldi, M.; Cellini, B.; Paiardini, A.; Montioli, R.; Borri Voltattorni, C. Reactions of human liver peroxisomal alanine:glyoxylate aminotransferase with beta -chloro-L-alanine and L-cysteine: Spectroscopic and kinetic analysis (2008), Biochim. Biophys. Acta, 1784, 1356-1362.
[Ikeda 2008] Ikeda, M.; Kanouchi, H.; Minatogawa, Y. Characterization of peroxisomal targeting signals on alanine: glyoxylate aminotransferase (2008), Biol. Pharm. Bull., 31, 131-134.
[Hopper 2008] Hopper, E.D.; Pittman, A.M.; Fitzgerald, M.C.; Tucker, C.L. In vivo and in vitro examination of stability of primary hyperoxaluria-associated human alanine:glyoxylate aminotransferase (2008), J. Biol. Chem., 283, 30493-30502.
[Coulter-Mackie 2008] Coulter-Mackie, M.B.; Lian, Q. Partial trypsin digestion as an indicator of mis-folding of mutant alanine:glyoxylate aminotransferase and chaperone effects of specific ligands. Study of a spectrum of missense mutants (2008), Mol. Genet. Metab., 94, 368-374.
[Cellini 2008] Cellini, B.; Montioli, R.; Bianconi, S.; Lopez-Alonso, J.P.; Voltattorni, C.B. Construction, purification and characterization of untagged human liver alanine-glyoxylate aminotransferase expressed in Escherichia coli (2008), Protein Pept. Lett., 15, 153-159.
[Djordjevic 2010] Djordjevic, S.; Zhang, X.; Bartlam, M.; Ye, S.; Rao, Z.; Danpure, C.J. Structural implications of a G170R mutation of alanine:glyoxylate aminotransferase that is associated with peroxisome-to-mitochondrion mistargeting (2010), Acta Crystallogr. Sect. F, 66, 233-236.
[Cellini 2009] Cellini, B.; Montioli, R.; Paiardini, A.; Lorenzetto, A.; Voltattorni, C.B. Molecular insight into the synergism between the minor allele of human liver peroxisomal alanine:glyoxylate aminotransferase and the F152I mutation (2009), J. Biol. Chem., 284, 8349-8358.
[Rodionov 2010] Rodionov, R.N.; Murry, D.J.; Vaulman, S.F.; Stevens, J.W.; Lentz, S.R. Human alanine-glyoxylate aminotransferase 2 lowers asymmetric dimethylarginine and protects from inhibition of nitric oxide production (2010), J. Biol. Chem., 285, 5385-5391.
[Cellini 2010a] Cellini, B.; Montioli, R.; Paiardini, A.; Lorenzetto, A.; Maset, F.; Bellini, T.; Oppici, E.; Voltattorni, C.B. Molecular defects of the glycine 41 variants of alanine glyoxylate aminotransferase associated with primary hyperoxaluria type I (2010), Proc. Natl. Acad. Sci. USA, 107, 2896-2901.
[Kawai 2012] Kawai, C.; Minatogawa, Y.; Akiyoshi, H.; Hirose, S.; Suehiro, T.; Tone, S. A novel mutation of human liver alanine:glyoxylate aminotransferase causes primary hyperoxaluria type 1: immunohistochemical quantification and subcellular distribution (2012), Acta Histochem. Cytochem., 45, 121-129.
[Cellini 2011] Cellini, B.; Montioli, R.; Voltattorni, C.B. Human liver peroxisomal alanine:glyoxylate aminotransferase: characterization of the two allelic forms and their pathogenic variants (2011), Biochim. Biophys. Acta, 1814, 1577-1584.
[Cellini 2010b] Cellini, B.; Lorenzetto, A.; Montioli, R.; Oppici, E.; Voltattorni, C.B. Human liver peroxisomal alanine:glyoxylate aminotransferase: Different stability under chemical stress of the major allele, the minor allele, and its pathogenic G170R variant (2010), Biochimie, 92, 1801-1811.
[Montioli 2012] Montioli, R.; Fargue, S.; Lewin, J.; Zamparelli, C.; Danpure, C.J.; Borri Voltattorni, C.; Cellini, B. The N-terminal extension is essential for the formation of the active dimeric structure of liver peroxisomal alanine:glyoxylate aminotransferase (2012), Int. J. Biochem. Cell Biol., 44, 536-546.
[Fargue 2013] Fargue, S.; Lewin, J.; Rumsby, G.; Danpure, C.J. Four of the most common mutations in primary hyperoxaluria type 1 unmask the cryptic mitochondrial targeting sequence of alanine:glyoxylate aminotransferase encoded by the polymorphic minor allele (2013), J. Biol. Chem., 288, 2475-2484.
[Ichiyama 2011] Ichiyama, A. Studies on a unique organelle localization of a liver enzyme, serine:pyruvate (or alanine:glyoxylate) aminotransferase (2011), Proc. Jpn. Acad. Ser. B Phys. Biol. Sci., 87, 274-286.
[Oppici 2013a] Oppici, E.; Roncador, A.; Montioli, R.; Bianconi, S.; Cellini, B. Gly161 mutations associated with Primary Hyperoxaluria Type I induce the cytosolic aggregation and the intracellular degradation of the apo-form of alanine:glyoxylate aminotransferase (2013), Biochim. Biophys. Acta, 1832, 2277-2288.
[Fargue 2016] Fargue, S.; Knight, J.; Holmes, R.P.; Rumsby, G.; Danpure, C.J. Effects of alanine:glyoxylate aminotransferase variants and pyridoxine sensitivity on oxalate metabolism in a cell-based cytotoxicity assay (2016), Biochim. Biophys. Acta, 1862, 1055-1062.
[Oppici 2013b] Oppici, E.; Fodor, K.; Paiardini, A.; Williams, C.; Voltattorni, C.B.; Wilmanns, M.; Cellini, B. Crystal structure of the S187F variant of human liver alanine: glyoxylate [corrected] aminotransferase associated with primary hyperoxaluria type I and its functional implications (2013), Proteins, 81, 1457-1465.
[Jarzebska 2019] Jarzebska, N.; Georgi, S.; Jabs, N.; Brilloff, S.; Maas, R.; Rodionov, R.N.; Zietz, C.; Montresor, S.; Hohenstein, B.; Weiss, N. Kidney and liver are the main organs of expression of a key metabolic enzyme alanine glyoxylate aminotransferase 2 in humans (2019), Atheroscler. Suppl., 40, 106-112 .
[Dindo 2019] Dindo, M.; Grottelli, S.; Annunziato, G.; Giardina, G.; Pieroni, M.; Pampalone, G.; Faccini, A.; Cutruzzola, F.; Laurino, P.; Costantino, G.; Cellini, B. Cycloserine enantiomers are reversible inhibitors of human alanine glyoxylate aminotransferase implications for primary hyperoxaluria type 1 (2019), Biochem. J., 476, 3751-3768 .
[Dindo 2016] Dindo, M.; Montioli, R.; Busato, M.; Giorgetti, A.; Cellini, B.; Borri Voltattorni, C. Effects of interface mutations on the dimerization of alanine glyoxylate aminotransferase and implications in the mistargeting of the pathogenic variants F152I and I244T (2016), Biochimie, 131, 137-148 .
[Han 2019] Han, Q.; Yang, C.; Lu, J.; Zhang, Y.; Li, J. Metabolism of oxalate in humans a potential role kynurenine aminotransferase/glutamine transaminase/cysteine conjugate beta-lyase plays in hyperoxaluria (2019), Curr. Med. Chem., 26, 4944-4963 .
[Dindo 2018] Dindo, M.; Oppici, E.; DellOrco, D.; Montone, R.; Cellini, B. Correlation between the molecular effects of mutations at the dimer interface of alanine-glyoxylate aminotransferase leading to primary hyperoxaluria type I and the cellular response to vitamin B6 (2018), J. Inherit. Metab. Dis., 41, 263-275 .
[Sun 2019] Sun, Y.; Li, W.; Shen, S.; Yang, X.; Lu, B.; Zhang, X.; Lu, P.; Shen, Y.; Ji, J. Loss of alanine-glyoxylate and serine-pyruvate aminotransferase expression accelerated the progression of hepatocellular carcinoma and predicted poor prognosis (2019), J. Transl. Med., 17, 390 .
[Dindo 2020] Dindo, M.; Mandrile, G.; Conter, C.; Montone, R.; Giachino, D.; Pelle, A.; Costantini, C.; Cellini, B. The ILE56 mutation on different genetic backgrounds of alanine glyoxylate aminotransferase clinical features and biochemical characterization (2020), Mol. Genet. Metab., 131, 171-180 .